MNXR119955: formylglycine-generating enzyme

Reaction: hydrogen sulfide (MNXM1366460) + L-3-oxoalanine residue (MNXM148776) + an organic disulfide (MNXM729959) + H2O (WATER) = a [sulfatase]-L-cysteine (MNXM148777) + 2 a thiol (MNXM54) + O2 (MNXM735438)
Not balanced or not checked.
Compounds:
- hydrogen sulfide (MNXM1366460; chebi:29919), HS, charge -1, SMILES [H][S-]
- L-3-oxoalanine residue (MNXM148776; chebi:85621), C3H3NO2*2, charge 0, SMILES [*]N[C@@H](C=O)C([*])=O
- an organic disulfide (MNXM729959; chebi:35489), S2*2, charge 0, SMILES [*]SS[*]
- H2O (WATER; mnx:WATER), H2O, charge 0, SMILES [H]O[H]
- a [sulfatase]-L-cysteine (MNXM148777; metacycM:Sulfatase-L-cysteine), C3H5NOS*2, charge 0, SMILES [*]N[C@@H](CS)C([*])=O
- a thiol (MNXM54; chebi:29256), H4S*, charge 0, SMILES [H]S[*]([H])([H])[H]
- O2 (MNXM735438; chebi:15379), O2, charge 0, SMILES O=O
EC numbers: 1.8.3.7 (formylglycine-generating enzyme)

The same reaction in each source database:
- MetaCyc RXN-16226: a [sulfatase]-L-cysteine + dioxygen + 2 a thiol => a [sulfatase]-3-oxo-L-alanine + hydrogen sulfide + H2O + a disulfide
